Type: protein
Organism: Homo sapiens

Curated causal relations that act on it:
1. PAK1 (Serine/threonine-protein kinase PAK 1) up-regulates [this protein] by phosphorylation at Ser128 (VRSFLKRsKLGRYNE), Ser65 (GVDDKFYsKLDQEDA).
  Evidence (PMID 15831477; Homo sapiens, breast cancer cell): P21-activated kinase 1 regulates microtubule dynamics by phosphorylating tubulin cofactor b. Pak1 directly phosphorylated tcob in vitro and in vivo on serines 65 and 128 and colocalized with tcob on newly polymerized microtubules and on centrosomes. Pak1 phosphorylation is necessary for normal tcob function
2. CUL3 (Cullin-3) down-regulates the quantity of [this protein] by ubiquitination.
  Evidence (PMID 18680552; Mus musculus, brain): Gigaxonin is the substrate-specific adaptor for a new Cul3-E3-ubiquitin ligase family that promotes the proteasome dependent degradation of its partners MAP1B, MAP8 and tubulin cofactor B.

Regulated entity: TBCB
Identifier: Q99426
Protein name: Tubulin-folding cofactor B